probable epoxide hydrolase (PA3429)

Organism: Pseudomonas aeruginosa PAO1
Specific function: catalytic activity

Gene Ontology:
Function: catalytic activity